Lipoprotein biosynthesis (signal peptide cleavage) in Acinetobacter baumannii (strain ATCC 17978 / DSM 105126 / CIP 53.77 / LMG 1025 / NCDC KC755 / 5377)

Class: Protein modification

Member: Lipoprotein signal peptidase, gene lspA (A1S_0019), UniProt A3M0S2, EC 3.4.23.36
  Release of signal peptides from bacterial membrane prolipoproteins. Hydrolyzes -Xaa-Yaa-Zaa-|-(S,diacylglyceryl)Cys-, in which Xaa is hydrophobic (preferably Leu), and Yaa (Ala or Ser) and Zaa (Gly or Ala) have small, neutral side chains.
  Location: Cell inner membrane; Multi-pass membrane protein
  Evidence for the pathway: by sequence model
